Pathway: pyridoxine 5'-phosphate biosynthesis
Organism: Escherichia coli O81 (strain ED1a)

Class: Cofactor biosynthesis

Sub-pathway: pyridoxine 5'-phosphate from D-erythrose 4-phosphate
Step 1 of 5: D-erythrose-4-phosphate dehydrogenase, gene epd (ECED1_3382), UniProt B7MZM0, EC 1.2.1.72
  D-erythrose 4-phosphate + NAD(+) + H2O = 4-phospho-D-erythronate + NADH + 2 H(+) [RHEA:12056]
  Location: Cytoplasm
  Function: Catalyzes the NAD-dependent conversion of D-erythrose 4-phosphate to 4-phosphoerythronate.
  Evidence for the pathway: by sequence model
Step 2 of 5: Erythronate-4-phosphate dehydrogenase, gene pdxB (ECED1_2784), UniProt B7MXZ7, EC 1.1.1.290
  4-phospho-D-erythronate + NAD(+) = (R)-3-hydroxy-2-oxo-4-phosphooxybutanoate + NADH + H(+) [RHEA:18829]
  Location: Cytoplasm
  Evidence for the pathway: by sequence model
Step 3 of 5: Phosphoserine aminotransferase, gene serC (ECED1_0934), UniProt B7MS22, EC 2.6.1.52
  O-phospho-L-serine + 2-oxoglutarate = 3-phosphooxypyruvate + L-glutamate [RHEA:14329]
  4-(phosphooxy)-L-threonine + 2-oxoglutarate = (R)-3-hydroxy-2-oxo-4-phosphooxybutanoate + L-glutamate [RHEA:16573]
  Cofactors: pyridoxal 5'-phosphate
  Location: Cytoplasm
  Function: Catalyzes the reversible conversion of 3-phosphohydroxypyruvate to phosphoserine and of 3-hydroxy-2-oxo-4-phosphonooxybutanoate to phosphohydroxythreonine.
  Evidence for the pathway: by sequence model
Step 4 of 5: 4-hydroxythreonine-4-phosphate dehydrogenase, gene pdxA (ECED1_0053), UniProt B7MNR1, EC 1.1.1.262
  4-(phosphooxy)-L-threonine + NAD(+) = 3-amino-2-oxopropyl phosphate + CO2 + NADH [RHEA:32275]
  Cofactors: Zn(2+), Mg(2+), Co(2+)
  Location: Cytoplasm
  Evidence for the pathway: by sequence model
